OptFlux repository model iCAC490: lysine biosynthesis
Organism: Clostridium acetobutylicum ATCC 824
1 reaction and 1 gene.

1. NaN, EC 2.6.1.-
   2-Oxoglutarate + N6-Acetyl-LL-2,6-diaminoheptanedioate ⇌ L-Glutamate + N-Acetyl-L-2-amino-6-oxopimelate  (cytoplasm)
   Genes: Unassigned